The proposed mechanism by which T
Toxoplasma gondii Impairs Myogenesis in vitro, With Changes in Myogenic Regulatory Factors, Altered Host Cell Proliferation and Secretory Profile. Paloma de Carvalho Vieira, et al. Front Cell Infect Microbiol. 2019;9:395. PMC6890860, Figure 9

Schematic representation of the proposed mechanism by which T. gondii affects myogenesis. Upon serum withdrawal myoblasts begin the myogenic process, differentiating into myocytes and expressing MRFs in a coordinated fashion, leading to formation of mature myotubes, whereas infected myoblast cultures display undifferentiatiated cells and smaller myotubes (A). The Wnt/β-catenin pathway is activated in uninfected cultures, shutting down cell proliferation and inducing myogenesis, with TGF-β production (B). T. gondii infection leads to cadherin down-regulation, thus destabilizing the cadherin-catenin complex, inducing β-catenin destruction (C). In addition, intracellular parasites release effector proteins that translocate to host cell nucleus and direct the expression of inflammation-related genes such as NF-κB, increasing secretion of pro-inflammatory molecules (IL-6 and MCP-1) and reducing anti-inflammatory cytokine TGF-β1. Hence, infected cultures remain highly proliferative, regardless of parasitism rates.
